ZKSCAN8: pathway-derived functional interactions
Reactome functional interaction network. Organism: Homo sapiens.

ZKSCAN8 is acted on by [expression control] SP2.